EC 2.4.1.212: hyaluronan synthase

Other names: HAS
Class: Transferases (EC 2.-.-.-) > Glycosyltransferases (EC 2.4.-.-) > Hexosyltransferases (EC 2.4.1.-)
Reaction catalysed:
- [hyaluronan](n) + UDP-N-acetyl-alpha-D-glucosamine = N-acetyl-beta-D-glucosaminyl-(1->4)-[hyaluronan](n) + UDP + H(+)
- N-acetyl-beta-D-glucosaminyl-(1->4)-[hyaluronan](n) + UDP-alpha-D-glucuronate = [hyaluronan](n+1) + UDP + H(+)
Rhea reactions: N-acetyl-beta-D-glucosaminyl-(1->4)-[hyaluronan](n) + UDP-alpha-D-glucuronate = [hyaluronan](n+1) + UDP + H(+) (RHEA:12528); [hyaluronan](n) + UDP-N-acetyl-alpha-D-glucosamine = N-acetyl-beta-D-glucosaminyl-(1->4)-[hyaluronan](n) + UDP + H(+) (RHEA:20465)
Comments:
- Adds GlcNAc to nascent hyaluronan when the non-reducing end is GlcA, but it adds GlcA when the non-reducing end is GlcNAc.
- Highly specific for UDP-GlcNAc and UDP-GlcA; no copolymerization is observed if either is replaced by UDP-Glc, UDP-Gal, UDP-GalNAc or UDP-GalA.
Cofactors recorded on its proteins: Mg(2+) (22), Co(2+) (1)
Pathways recorded on its proteins:
- Glycan biosynthesis; hyaluronan biosynthesis (21)

Swiss-Prot proteins (22 in 15 organisms):
- Bos taurus (Bovine): HAS2 (O97711)
- Gallus gallus (Chicken): HAS2 (O57424), HAS3 (O57425)
- Heterocephalus glaber (Naked mole rat): Has2 (G5AY81)
- Homo sapiens (Human): HAS1 (Q92839), HAS2 (Q92819), HAS3 (O00219)
- Mus musculus (Mouse): Has1 (Q61647), Has2 (P70312), Has3 (O08650)
- Pasteurella multocida: hyaD (Q7BLV3)
- Rattus norvegicus (Rat): Has2 (O35776)
- Streptococcus pyogenes: hasA (P0C0H0)
- Streptococcus pyogenes serotype M1: hasA (P0C0H1)
- Streptococcus pyogenes serotype M18 (strain MGAS8232): hasA (Q8NKX1)
- Streptococcus pyogenes serotype M3 (strain ATCC BAA-595 / MGAS315): hasA (P0DB60)
- Streptococcus pyogenes serotype M3 (strain SSI-1): hasA (P0DB61)
- Streptococcus pyogenes serotype M6 (strain ATCC BAA-946 / MGAS10394): hasA (Q5X9A9)
- Xenopus laevis (African clawed frog): has1 (P13563), has2 (O57427), has3 (O57426)
- Xenopus tropicalis (Western clawed frog) (Silurana tropicalis): has1 (B1WB39)
